Cnr1 mouse continued
Organism: Mus musculus
Type: Gene Ontology causal activity model
Gene products: Cnr1

Activities:
1. cannabinoid receptor activity, enabled by Cnr1 [PMID 27828947]
   occurs in: mitochondrion [PMID 27828947]